A human signalling or metabolic network element (an asterisk marks a variant)

[Definition]
TNFSF11 -> TNFRSF11A -> TRAF2/5/6

[Steps]
(1) TNFSF11 activates TNFRSF11A.
(2) TNFRSF11A activates TRAF2/5/6 (TRAF2, TRAF5, TRAF6).

[Genes]
TNFSF11; TNF superfamily member 11 (GeneID 8600)
TNFRSF11A; TNF receptor superfamily member 11a (GeneID 8792)
TRAF2; TNF receptor associated factor 2 (GeneID 7186)
TRAF5; TNF receptor associated factor 5 (GeneID 7188)
TRAF6; TNF receptor associated factor 6 (GeneID 7189)

Name of this network: TNFSF11-TNFRSF11A signaling pathway
KEGG network element N01798, Homo sapiens
Type: Reference

[Network maps]
TNF signaling (nt06516)

[Pathways]
NF-kappa B signaling pathway (hsa04064)

[References]
Wada T et al. RANKL-RANK signaling in osteoclastogenesis and bone disease. Trends Mol Med 12:17-25 (2006) doi:10.1016/j.molmed.2005.11.007
Marcadet L et al. The Roles of RANK/RANKL/OPG in Cardiac, Skeletal, and Smooth Muscles in Health and Disease. Front Cell Dev Biol 10:903657 (2022) doi:10.3389/fcell.2022.903657
Leibbrandt A and Penninger JM. RANK/RANKL: regulators of immune responses and bone physiology. Ann N Y Acad Sci 1143:123-50 (2008) doi:10.1196/annals.1443.016
